Role of the adipose–immune–bone axis and the vascular–nerve–matrix pathway in osteoporosis
Immune reprogramming in the bone marrow microenvironment: a new perspective on the bone immune microenvironment of postmenopausal osteoporosis. Dingpeng Li, et al. Front Immunol. 2026 Feb 27;17(NA). PMC12982044, F3

Schematic diagram of the role of the adipose–immune–bone axis and the vascular–nerve–matrix pathway in osteoporosis. Left side: Aging, obesity, and PMOP increase BMAT. Adipocytes secrete adipokines (such as leptin, adiponectin), and inflammatory mediators (TNF-α, IL-6, IL-1β), which alter the differentiation of BMSCs, inhibit osteoblast differentiation, and promote adipocyte activity and osteoclast activation. These changes lead to decreased bone formation, increased bone resorption, and progression to osteoporosis. Right side: Endothelial cells, neurons, and Schwann cells in the bone marrow microenvironment regulate the migration, localization, and function of immune cells through neuropeptides, Wnt signaling, and bone metabolism signals, thereby promoting or inhibiting osteogenesis and bone repair. The adipose–immune–bone axis and the vascular–nerve–matrix pathway achieve cross-talk and regulation through immune cells, jointly driving the imbalance of bone metabolism
